Reaction: C80 Medium chain length aliphatic Polyhydroxyalkanoate + H2O = Pre existent Polyhydroxyalkanoate granule + 3 hydroxyoctanoic acid
Not balanced or not checked.
Compounds:
- C80 Medium chain length aliphatic Polyhydroxyalkanoate (MNXM1092054; biggM:C80aPHA)
- H2O (WATER; mnx:WATER), H2O, charge 0, SMILES [H]O[H]
- Pre existent Polyhydroxyalkanoate granule (MNXM1092425; biggM:PHAg)
- 3 hydroxyoctanoic acid (MNXM1092450; biggM:R_3hocta)

The same reaction in each source database:
- BiGG: H+ + Pre existent Polyhydroxyalkanoate granule + 3 hydroxyoctanoic acid = H2O H2O + C80 Medium chain length aliphatic Polyhydroxyalkanoate

Names: Poly 3 hydroxyalkanoate depolymerase C80

Source identifiers: BiGG PHADPC80
MetaNetX MNXR160595
